Automatic matches of the figure's words to Homo sapiens gene names (unchecked): CTNNB1, RUNX2, OGN

Caption: Influence of porous metal materials on osteogenesis. The degradation of porous metal materials causes the dispersed distribution of metal ions, which causes the converge of osteoblast. BMP enters the osteoblast and makes the phosphorylation of Smad, which inhibits the expression of RUNX2 and up-regulates ALPL. The phosphorylation of GSK3β triggers β-linked catenin, then promotes the expression of Wnt, which finally promote the expression of RUNX2. It also improves the AMPK signal pathway, which improves OGN, OGP, ALP, OSX, OSN and OCN, linking to osteogenesis. The activation of AMPK also inhibits mevalonate, promoting the differentiation of osteoblast
Paper: Porous metal materials for applications in orthopedic field: A review on mechanisms in bone healing. Yutong Ma, et al. J Orthop Translat. 2024 Nov;49(NA). PMC11993841, F6
Pathway figure: Influence of porous metal materials on osteogenesis
